Kinetic measurements of one enzymatic reaction
Rattus norvegicus: 6-phosphofructo-2-kinase (EC 2.7.1.105), Pfkfb1 (P07953). Source: The sugar phosphate specificity of rat hepatic 6-phosphofructo-2-kinase/fructose-2,6-bisphosphatase (PMID 2987258).
  - forward direction; tissue liver; pH 7.5; kcat/Km(D-Psicose 6-phosphate) 0.005667 M^-1 s^-1, concentration(ATP) 0.0005 M, Km(D-Psicose 6-phosphate) 0.0074 M, concentration(unknown compound) 0.06 mg/ml, Vmax 4.2e-07 mol s^-1 g^-1

Reaction: ATP + D-Psicose 6-phosphate <-> ADP + D-Psicose 2,6-bisphosphate (SABIO-RK)